Triosephosphate isomerase (gene TPI1, UniProt P60175, HMDBP13066); also called TIM, Methylglyoxal synthase, Triose-phosphate isomerase

Organism: Pan troglodytes
EC: 5.3.1.1, 4.2.3.3
Specific function: Triosephosphate isomerase is an extremely efficient metabolic enzyme that catalyzes the interconversion between dihydroxyacetone phosphate (DHAP) and D-glyceraldehyde-3-phosphate (G3P) in glycolysis and gluconeogenesis.It is also responsible for the non-negligible production of methylglyoxal a reactive cytotoxic side-product that modifies and can alter proteins, DNA and lipids.
Domains: TIM (PF00121)

Reactions:
Glyceraldehyde 3-phosphate = Dihydroxyacetone phosphate (experimental data; R01015)

Pathways:
Biosynthesis of amino acids (map01230); Carbon metabolism (map01200); Fructose and mannose metabolism (map00051); gluconeogenesis; glycolysis; Glycolysis / Gluconeogenesis (map00010); Inositol phosphate metabolism (map00562)

Gene Ontology:
Biological process: glycerol catabolic process; glyceraldehyde-3-phosphate biosynthetic process; methylglyoxal biosynthetic process; glycolysis; gluconeogenesis
Cellular component: cytosol
Molecular function: protein homodimerization activity; triose-phosphate isomerase activity; methylglyoxal synthase activity

References:
PMID 2022334, PMID 17574350